Glycolysis / Gluconeogenesis in Escherichia coli DH1
Subsystem of iECDH1ME8569_1439, a genome-scale metabolic model of Escherichia coli DH1. It holds 22 reactions and 33 genes.
The model file names no subsystems; reactions are grouped by the subsystem or pathway that their identifiers have in BiGG, VMH, KEGG or MetaCyc, so a group may be only a fragment of its pathway.

1. Enolase, EC 4.2.1.11
   D-Glycerate 2-phosphate <=> H2O + Phosphoenolpyruvate  (cytosol)
   Genes: eno

2. Pyruvate kinase, EC 2.7.1.40
   ADP + H+ + Phosphoenolpyruvate => ATP + Pyruvate  (cytosol)
   Genes: pykA or pykF

3. Pyruvate dehydrogenase, EC 1.8.1.4, 1.2.1.51, 1.2.4.1, 2.3.1.12
   Coenzyme A + Nicotinamide adenine dinucleotide + Pyruvate => Acetyl-CoA + CO2 + Nicotinamide adenine dinucleotide - reduced  (cytosol)
   Genes: aceE and aceF and lpd

4. Phosphoenolpyruvate synthase, EC 2.7.9.2
   ATP + H2O + Pyruvate => AMP + 2 H+ + Phosphoenolpyruvate + Phosphate  (cytosol)
   Genes: pps

5. Glucose-1-phosphatase, EC 3.1.3.10
   D-Glucose 1-phosphate + H2O => D-Glucose + Phosphate  (periplasm)
   Genes: agp

6. Phosphoglycerate mutase, EC 5.4.2.1, 5.4.2.11, 5.4.2.12
   D-Glycerate 2-phosphate <=> 3-Phospho-D-glycerate  (cytosol)
   Genes: gpmI or ytjC or gpmA

7. Phosphoglycerate kinase, EC 2.7.2.3
   3-Phospho-D-glycerate + ATP <=> 3-Phospho-D-glyceroyl phosphate + ADP  (cytosol)
   Genes: pgk

8. Glyceraldehyde-3-phosphate dehydrogenase, EC 1.2.1.12, 1.2.1.59
   Glyceraldehyde 3-phosphate + Nicotinamide adenine dinucleotide + Phosphate <=> 3-Phospho-D-glyceroyl phosphate + H+ + Nicotinamide adenine dinucleotide - reduced  (cytosol)
   Genes: gapA

9. Fructose 6-phosphate aldolase, EC 4.1.2
   D-Fructose 6-phosphate <=> Dihydroxyacetone + Glyceraldehyde 3-phosphate  (cytosol)
   Genes: fsaA or fsaB

10. Fructose-bisphosphate aldolase, EC 4.1.2.13
   D-Fructose 1,6-bisphosphate <=> Dihydroxyacetone phosphate + Glyceraldehyde 3-phosphate  (cytosol)
   Genes: fbaB or ydjI or fbaA

11. Triose-phosphate isomerase, EC 5.3.1.1
   Dihydroxyacetone phosphate <=> Glyceraldehyde 3-phosphate  (cytosol)
   Genes: tpiA

12. Fructose-bisphosphatase, EC 3.1.3.11
   D-Fructose 1,6-bisphosphate + H2O => D-Fructose 6-phosphate + Phosphate  (cytosol)
   Genes: glpX or fbp or yggF

13. Glucose-6-phosphate isomerase, EC 5.3.1.9
   D-Glucose 6-phosphate <=> D-Fructose 6-phosphate  (cytosol)
   Genes: pgi

14. Phosphofructokinase, EC 2.7.1.11
   ATP + D-Fructose 6-phosphate => ADP + D-Fructose 1,6-bisphosphate + H+  (cytosol)
   Genes: pfkA or pfkB

15. 1,4-alpha-glucan branching enzyme (glycogen -> bglycogen), EC 2.4.1.18
   Glycogen => Branching glycogen  (cytosol)
   Genes: glgB

16. Glycogen phosphorylase, EC 2.4.1.1
   Branching glycogen + Phosphate => D-Glucose 1-phosphate  (cytosol)
   Genes: malP or glgP

17. Glucose-1-phosphate adenylyltransferase, EC 2.7.7.27
   ATP + D-Glucose 1-phosphate + H+ => ADPglucose + Diphosphate  (cytosol)
   Genes: glgC

18. Glycogen synthase (ADPGlc), EC 2.4.1.21
   ADPglucose => ADP + Glycogen + H+  (cytosol)
   Genes: glgA

19. Glycogen phosphorylase
   Glycogen + Phosphate => D-Glucose 1-phosphate  (cytosol)
   Genes: glgP or malP

20. Glycogen debranching enzyme (bglycogen -> glycogen), EC 2.4.1.18
   Branching glycogen => Glycogen  (cytosol)
   Genes: glgX

21. Hexokinase (D-glucose:ATP), EC 2.7.1.1, 2.7.1.2
   ATP + D-Glucose => ADP + D-Glucose 6-phosphate + H+  (cytosol)
   Genes: glk

22. Glucose-6-phosphate phosphatase, EC 3.1.3.9, 3.1.3.58
   D-Glucose 6-phosphate + H2O => D-Glucose + Phosphate  (cytosol)
   Genes: ybiV

Genes: eno, fsaA, fsaB, fbaB, ydjI, fbaA, glpX, fbp, yggF, agp, gapA, glgB, glgP, malP, glgA, glgX, glgC, glk, ybiV, pgi, aceE, aceF, lpd, pgk, gpmI, ytjC, gpmA, pfkA, pfkB, pps, pykA, pykF, tpiA